One subsystem of Moore2023 - Gloeocapsopsis dulcis model  (BioModels MODEL2303050001), a genome-scale metabolic model of Gloeocapsopsis dulcis: 2 reactions.
The model assigns no subsystems; reactions are grouped by the KEGG pathway of their KEGG reaction, so a group may be only a fragment of its pathway.

reaction | equation | compartment | EC | gene rule | PMID
Chorismate hydroxymutase | Chorismate <=> Isochorismate | cytosol | 5.4.4.2, 5.4.99.6 | - | -
Isochorismate pyruvate-hydrolase | H2O + Isochorismate => Pyruvate + 2,3-Dihydroxy-2,3-dihydrobenzoate | cytosol | 3.3.2.1 | - | -

Subsystem: Biosynthesis of siderophore group nonribosomal peptides